Left side:
- N(omega),N(omega)-dimethyl-L-arginyl-[protein]: GENERIC:11991; reactive part N(omega),N(omega)-dimethyl-L-arginine residue (CHEBI:61897)
- 2 x 2-oxoglutarate [2-oxoglutarate(2−)]: CHEBI:16810; formula C5H4O5, charge -2; SMILES O=C([O-])CCC(=O)C(=O)[O-]
- 2 x O2 [dioxygen]: CHEBI:15379; formula O2, charge 0; SMILES O=O
Right side:
- L-arginyl-[protein]: GENERIC:10532; reactive part L-arginine residue (CHEBI:29965)
- 2 x formaldehyde: CHEBI:16842; formula CH2O, charge 0; SMILES C=O
- 2 x succinate [succinate(2−)]: CHEBI:30031; formula C4H4O4, charge -2; SMILES O=C([O-])CCC(=O)[O-]
- 2 x CO2 [carbon dioxide]: CHEBI:16526; formula CO2, charge 0; SMILES O=C=O
Reaction SMILES (left to right): *N[C@@H](CCCNC(=[NH2+])N(C)C)C(*)=O.O=C([O-])CCC(=O)C(=O)[O-].O=C([O-])CCC(=O)C(=O)[O-].O=O.O=O>>*N[C@@H](CCCNC(N)=[NH2+])C(*)=O.[H]C([H])=O.[H]C([H])=O.O=C([O-])CCC(=O)[O-].O=C([O-])CCC(=O)[O-].O=C=O.O=C=O
Status: approved, chemically balanced.

Literature: PMID:24498420, PMID:17947579, PMID:24360279

These participants make up RHEA:58468: N(omega),N(omega)-dimethyl-L-arginyl-[protein] + 2 2-oxoglutarate + 2 O2 = L-arginyl-[protein] + 2 formaldehyde + 2 succinate + 2 CO2
Comment: Multi-step reaction: RHEA:58352 and RHEA:58356
